Regulon: JKD regulon
Species: Arabidopsis thaliana
Database: ATRM (Arabidopsis Transcriptional Regulatory Map)
Regulator gene: AT5G03150, C2H2-like zinc finger protein

Activated targets (1):
- SCR (AT3G54220), GRAS family transcription factor: PMID 17785527
